MNXR168421: reaction in the MetaNetX namespace

Reaction: diphosphate + 3-oxochol-4-en-22-oyl-CoA + AMP = 3-oxochol-4-en-22-oate + ATP + CoA
Mass and charge balanced.
EC numbers: 6.2.1

The same reaction in each source database:
- MetaCyc RXN-21475: 3-oxo-23,24-bisnorchol-4-en-22-oate + ATP + coenzyme A => 3-oxo-23,24-bisnorchol-4-en-22-oyl-CoA + AMP + diphosphate
- Rhea 43872: 3-oxochol-4-en-22-oate + ATP + CoA = 3-oxochol-4-en-22-oyl-CoA + AMP + diphosphate
